Type: protein
Organism: Homo sapiens

Targets:
- [this protein] up-regulates the activity of MYD88 by binding. PMID 22664090
- [this protein] up-regulates the activity of TICAM1 by binding. PMID 22664090
- [this protein] up-regulates the activity of TICAM2 by binding. PMID 22664090
- [this protein] up-regulates the activity of TIRAP by binding. PMID 22664090

Regulator: TLR9
Identifier: Q9NR96
Protein name: Toll-like receptor 9